MNXR119146: pikromycin synthase

Reaction: methymycin (MNXM1364044) + 2 a reduced ferredoxin [iron-sulfur] cluster (MNXM169) + 2 H(+) (MNXM1) + O2 (MNXM735438) = novamethymycin (MNXM146299) + 2 an oxidized ferredoxin [iron-sulfur] cluster (MNXM178) + H2O (WATER)
Mass and charge balanced.
EC numbers: 1.14.15.33 (pikromycin synthase)

The same reaction in each source database:
- MetaCyc RXN-15109: methymycin + dioxygen + 2 a reduced ferredoxin [iron-sulfur] cluster + 2 H+ => novamethymycin + 2 an oxidized ferredoxin [iron-sulfur] cluster + H2O
